# ACE2
Organism: Homo sapiens

Complexes listed under this subunit:
Spike protein-ACE2: S, ACE2 [SIGNOR]
CoV2 Spike protein-ACE2: S, ACE2 [SIGNOR]
ACE2 x2 [PDB; PDB:8b9p, PDB:8bfw, PDB:8byj, PDB:8tot, PDB:7xbg, PDB:8bn1, PDB:8uzf, PDB:7p8j]
ACE2 x2, SLC6A20 x2 [PDB; PDB:8p2w, PDB:8p2y, PDB:8p30, PDB:8wm3, PDB:8p2z, PDB:8p31, PDB:8i91, PDB:8p2x]
B(0)AT1-ACE2 heteromeric amino acid transporter complex: SLC6A19 x2, ACE2 x2 [ComplexPortal, PDB; PMID 18424768, 36593275, 14755292; PDB:6m18, PDB:6M1D, PDB:8i92, PDB:8wbz, PDB:8I93, PDB:7v61, PDB:6m1d, PDB:6M18]